# PEBP1 (phosphatidylethanolamine binding protein 1)

Organism: Homo sapiens
Source: PhosphoSitePlus regulatory sites

Modified sites with a known effect (3):
- T42 phosphorylation: DELGKVLtPTQVKNR | domain PBP | function: protein degradation; molecular association, regulation | process: cell cycle regulation; autophagy, induced; apoptosis, induced; signaling pathway regulation | protein binding: RAF1 (disrupted) | note: activation of the ERK pathway | PMID 25104559
- S109 phosphorylation: VLSDYVGsGPPKGTG | domain PBP | function: molecular association, regulation | protein binding: TBK1 (induced) | PMID 27753621
- S153 phosphorylation: RGKFKVAsFRKKYEL | domain PBP | function: molecular association, regulation; receptor desensitization, altered; intracellular localization; receptor internalization, altered; phosphorylation | protein binding: RAF1 (disrupted); GRK2 (induced) | PMID 14654844; 17170028; 36805338

Protein type: Lipid-binding; Protein kinase, regulatory subunit
UniProt: P30086
